Organism: Bacillales
Source: RegPrecise 3
Regulator type: Transcription factor
Genomes: Bacillus subtilis subsp. subtilis str. 168 (3 genes); Bacillus licheniformis DSM 13 (3 genes); Bacillus pumilus SAFR-032 (3 genes); Paenibacillus sp. JDR-2 (3 genes); Bacillus amyloliquefaciens FZB42 (3 genes)
Most common sites: ATTCATTTCGAAA, ATTCATATCGAAA, ATTCATTTCGTTA, ATGCATATGGTAA, TTACGTATCGAAA

Regulated gene orthologs, most conserved first:
- ywrC (Transcriptional regulator, AsnC family): 5 of 5 genomes (BSU36110, BLi03851, BPUM_3273, Pjdr2_5904, RBAM_033280)
- ywrB (Chromate transporter family protein): 5 of 5 genomes (BSU36120, BLi03852, BPUM_3274, Pjdr2_5905, RBAM_033290)
- ywrA (Chromate transporter family protein): 5 of 5 genomes (BSU36130, BLi03853, BPUM_3275, Pjdr2_5906, RBAM_033300)

Regulog: YwrC - Bacillales
Biological process: Metal homeostasis
Regulator family: AsnC
